Long Non-Coding RNA (lncRNA) in Oral Squamous Cell Carcinoma: Biological Function and Clinical Application
Long Non-Coding RNA (lncRNA) in Oral Squamous Cell Carcinoma: Biological Function and Clinical Application. Jianfei Tang, et al. Cancers (Basel). 2021 Dec;13(23):5944. PMC8656574, F2

Roles of lncRNA in OSCC tumor microenvironment. (A) Hypoxic TME. HAS2-AS1 activates NF-κB in response to HIF-1α induced by microenvironment hypoxia, leading to HAS2 accumulation in CD44, RHAMM depend-way, which promotes EMT and invasion. (B) Metabolic reprogramming. lncRNA-p23154 promotes GLUT1 expression to enhance glycolysis via binding with the promoter region of miR-378a-3p, leading to increased metastatic potential. (C) CAF transformation. loc100506114 promotes functional transformation of NFs to the phenotype of CAFs by forming a feedback loop with EZH2 to activate CAFs secrete GDF10. (D) Immune regulation. Linc02195 regulates MHC I protein to affect immunosurveillance by being closely associated with high expression of HLA I gene, and it showed a positive correlation between increasing number of infiltrating CD8+T and CD4+T cells. (E) Extracellular vesicles. Exosomal-LBX1-AS1 from RBPJ overexpressed macrophages inhibited the proliferation and invasion of OSCC cells by the miR-182-5p/FOXO3 pathway.

Possible Homo sapiens genes, matched automatically to the figure's text: HAS2, HAS2-AS1, FOXO3, CDH2, CD44, LINC02195, CD4, EZH2, GDF10
Possible Mus musculus genes, matched automatically to the figure's text: Has2, Foxo3, Cdh2, Cd44, Caf, Cd4, Ezh2, Gdf10
